L-arginine biosynthesis in Dechloromonas aromatica (strain RCB)

Class: Amino-acid biosynthesis

Sub-pathway: L-arginine from L-ornithine and carbamoyl phosphate
Step 1 of 3: Ornithine carbamoyltransferase, gene argF (Daro_3032), UniProt Q47BL9, EC 2.1.3.3
  carbamoyl phosphate + L-ornithine = L-citrulline + phosphate + H(+) [RHEA:19513]
  Location: Cytoplasm
  Function: Reversibly catalyzes the transfer of the carbamoyl group from carbamoyl phosphate (CP) to the N(epsilon) atom of ornithine (ORN) to produce L-citrulline.
  Evidence for the pathway: by sequence model
Step 2 of 3: Argininosuccinate synthase, gene argG (Daro_3031), UniProt Q47BM0, EC 6.3.4.5
  L-citrulline + L-aspartate + ATP = 2-(N(omega)-L-arginino)succinate + AMP + diphosphate + H(+) [RHEA:10932]
  Location: Cytoplasm
  Evidence for the pathway: by sequence model
Step 3 of 3: Argininosuccinate lyase, gene argH (Daro_3681), UniProt Q479S1, EC 4.3.2.1
  2-(N(omega)-L-arginino)succinate = fumarate + L-arginine [RHEA:24020]
  Location: Cytoplasm
  Evidence for the pathway: by sequence model

Sub-pathway: L-ornithine and N-acetyl-L-glutamate from L-glutamate and N(2)-acetyl-L-ornithine (cyclic)
Step 1 of 1: Arginine biosynthesis bifunctional protein ArgJ, gene argJ (Daro_3487), UniProt Q47AB5, EC 2.3.1.35, 2.3.1.1
  N(2)-acetyl-L-ornithine + L-glutamate = N-acetyl-L-glutamate + L-ornithine [RHEA:15349]
  L-glutamate + acetyl-CoA = N-acetyl-L-glutamate + CoA + H(+) [RHEA:24292]
  Location: Cytoplasm
  Evidence for the pathway: by sequence model

Sub-pathway: N(2)-acetyl-L-ornithine from L-glutamate
Step 1 of 4: Arginine biosynthesis bifunctional protein ArgJ, gene argJ (Daro_3487), UniProt Q47AB5, EC 2.3.1.35, 2.3.1.1
  N(2)-acetyl-L-ornithine + L-glutamate = N-acetyl-L-glutamate + L-ornithine [RHEA:15349]
  L-glutamate + acetyl-CoA = N-acetyl-L-glutamate + CoA + H(+) [RHEA:24292]
  Location: Cytoplasm
  Function: Catalyzes two activities which are involved in the cyclic version of arginine biosynthesis: the synthesis of N-acetylglutamate from glutamate and acetyl-CoA as the acetyl donor, and of ornithine by transacetylation between N(2)-acetylornithine and glutamate.
  Evidence for the pathway: by sequence model
Step 2 of 4: Acetylglutamate kinase, gene argB (Daro_0629), UniProt Q47IE5, EC 2.7.2.8
  N-acetyl-L-glutamate + ATP = N-acetyl-L-glutamyl 5-phosphate + ADP [RHEA:14629]
  Location: Cytoplasm
  Function: Catalyzes the ATP-dependent phosphorylation of N-acetyl-L-glutamate.
  Evidence for the pathway: by sequence model
